Organism: Homo sapiens

Regulation collected from pathway and interaction resources:
- Signalling regulators without a cited paper, each activates [this gene product]: MCPH1 [KEGG-MEDICUS]
- AR (Androgen receptor) regulates transcription of [this gene product] [HTRIdb; PMID 20610535]
- ESR1 (Estrogen receptor) regulates transcription of [this gene product] [HTRIdb; PMID 18414489]
- MYC (Myc proto-oncogene protein) regulates transcription of [this gene product] [HTRIdb; PMID 18414489]
- Binding partners, no direction known: NCAPH2 [HINT, IntAct, SPIKE; PMID 17268547, 33961781]; SMC2 [HINT, SPIKE; PMID 17268547, 33961781]

Intercellular roles and location: intracellular, transmembrane

Target: NCAPG2
Identifier: Q86XI2
Protein name: Condensin-2 complex subunit G2